MNXR176713: RXN-1408.c

Reaction: acetate + indole = (indol-3-yl)acetate
Not balanced or not checked.

The same reaction in each source database:
- ModelSEED rxn23703 (RXN-1408.c): Acetate + indol = 2 H+ + Indoleacetate
- ModelSEED rxn33734 (RXN-1408; rxn1086_m): Acetate + indol = 2 H+ + Indoleacetate
